# TRIP12
Organism: Homo sapiens
Identifier: Q14669
Protein name: E3 ubiquitin-protein ligase TRIP12

Regulation collected from pathway and interaction resources:
ATM (Serine-protein kinase ATM) acts on TRIP12 [SPIKE; PMID 17525332]
BIRC6+RPS27A complex activates TRIP12 [SIGNOR; PMID 34199813]
BIRC6+UBA52 complex activates TRIP12 [SIGNOR; PMID 34199813]
BIRC6+UBB complex activates TRIP12 [SIGNOR; PMID 34199813]
BIRC6+UBC complex activates TRIP12 [SIGNOR; PMID 34199813]
DAPK3 (Death-associated protein kinase 3) acts on TRIP12 [PhosphoSite; PMID 33767426]
RPS27A+UBE2A complex activates TRIP12 [SIGNOR; PMID 34199813]
RPS27A+UBE2B complex activates TRIP12 [SIGNOR; PMID 34199813]
RPS27A+UBE2C complex activates TRIP12 [SIGNOR; PMID 34199813]
RPS27A+UBE2D1 complex activates TRIP12 [SIGNOR; PMID 34199813]
RPS27A+UBE2D2 complex activates TRIP12 [SIGNOR; PMID 34199813]
RPS27A+UBE2D3 complex activates TRIP12 [SIGNOR; PMID 34199813]
RPS27A+UBE2D4 complex activates TRIP12 [SIGNOR; PMID 34199813]
RPS27A+UBE2E1 complex activates TRIP12 [SIGNOR; PMID 34199813]
RPS27A+UBE2E2 complex activates TRIP12 [SIGNOR; PMID 34199813]
RPS27A+UBE2E3 complex activates TRIP12 [SIGNOR; PMID 34199813]
RPS27A+UBE2G1 complex activates TRIP12 [SIGNOR; PMID 34199813]
RPS27A+UBE2G2 complex activates TRIP12 [SIGNOR; PMID 34199813]
RPS27A+UBE2H complex activates TRIP12 [SIGNOR; PMID 34199813]
RPS27A+UBE2I complex activates TRIP12 [SIGNOR; PMID 34199813]
RPS27A+UBE2J1 complex activates TRIP12 [SIGNOR; PMID 34199813]
RPS27A+UBE2J2 complex activates TRIP12 [SIGNOR; PMID 34199813]
RPS27A+UBE2K complex activates TRIP12 [SIGNOR; PMID 34199813]
RPS27A+UBE2L3 complex activates TRIP12 [SIGNOR; PMID 34199813]
RPS27A+UBE2L5 complex activates TRIP12 [SIGNOR; PMID 34199813]
RPS27A+UBE2L6 complex activates TRIP12 [SIGNOR; PMID 34199813]
RPS27A+UBE2M complex activates TRIP12 [SIGNOR; PMID 34199813]
RPS27A+UBE2N complex activates TRIP12 [SIGNOR; PMID 34199813]
RPS27A+UBE2NL complex activates TRIP12 [SIGNOR; PMID 34199813]
RPS27A+UBE2Q1 complex activates TRIP12 [SIGNOR; PMID 34199813]
RPS27A+UBE2Q2 complex activates TRIP12 [SIGNOR; PMID 34199813]
RPS27A+UBE2R2 complex activates TRIP12 [SIGNOR; PMID 34199813]
RPS27A+UBE2S complex activates TRIP12 [SIGNOR; PMID 34199813]
RPS27A+UBE2T complex activates TRIP12 [SIGNOR; PMID 34199813]
RPS27A+UBE2U complex activates TRIP12 [SIGNOR; PMID 34199813]
RPS27A+UBE2V1 complex activates TRIP12 [SIGNOR; PMID 34199813]
RPS27A+UBE2V2 complex activates TRIP12 [SIGNOR; PMID 34199813]
RPS27A+UBE2W complex activates TRIP12 [SIGNOR; PMID 34199813]
RPS27A+UBE2Z complex activates TRIP12 [SIGNOR; PMID 34199813]
UBA52+UBE2A complex activates TRIP12 [SIGNOR; PMID 34199813]
UBA52+UBE2B complex activates TRIP12 [SIGNOR; PMID 34199813]
UBA52+UBE2C complex activates TRIP12 [SIGNOR; PMID 34199813]
UBA52+UBE2D1 complex activates TRIP12 [SIGNOR; PMID 34199813]
UBA52+UBE2D2 complex activates TRIP12 [SIGNOR; PMID 34199813]
UBA52+UBE2D3 complex activates TRIP12 [SIGNOR; PMID 34199813]
UBA52+UBE2D4 complex activates TRIP12 [SIGNOR; PMID 34199813]
UBA52+UBE2E1 complex activates TRIP12 [SIGNOR; PMID 34199813]
UBA52+UBE2E2 complex activates TRIP12 [SIGNOR; PMID 34199813]
UBA52+UBE2E3 complex activates TRIP12 [SIGNOR; PMID 34199813]
UBA52+UBE2G1 complex activates TRIP12 [SIGNOR; PMID 34199813]
UBA52+UBE2G2 complex activates TRIP12 [SIGNOR; PMID 34199813]
UBA52+UBE2H complex activates TRIP12 [SIGNOR; PMID 34199813]
UBA52+UBE2I complex activates TRIP12 [SIGNOR; PMID 34199813]
UBA52+UBE2J1 complex activates TRIP12 [SIGNOR; PMID 34199813]
UBA52+UBE2J2 complex activates TRIP12 [SIGNOR; PMID 34199813]
UBA52+UBE2K complex activates TRIP12 [SIGNOR; PMID 34199813]
UBA52+UBE2L3 complex activates TRIP12 [SIGNOR; PMID 34199813]
UBA52+UBE2L5 complex activates TRIP12 [SIGNOR; PMID 34199813]
UBA52+UBE2L6 complex activates TRIP12 [SIGNOR; PMID 34199813]
UBA52+UBE2M complex activates TRIP12 [SIGNOR; PMID 34199813]
UBA52+UBE2N complex activates TRIP12 [SIGNOR; PMID 34199813]
UBA52+UBE2NL complex activates TRIP12 [SIGNOR; PMID 34199813]
UBA52+UBE2Q1 complex activates TRIP12 [SIGNOR; PMID 34199813]
UBA52+UBE2Q2 complex activates TRIP12 [SIGNOR; PMID 34199813]
UBA52+UBE2R2 complex activates TRIP12 [SIGNOR; PMID 34199813]
UBA52+UBE2S complex activates TRIP12 [SIGNOR; PMID 34199813]
UBA52+UBE2T complex activates TRIP12 [SIGNOR; PMID 34199813]
UBA52+UBE2U complex activates TRIP12 [SIGNOR; PMID 34199813]
UBA52+UBE2V1 complex activates TRIP12 [SIGNOR; PMID 34199813]
UBA52+UBE2V2 complex activates TRIP12 [SIGNOR; PMID 34199813]
UBA52+UBE2W complex activates TRIP12 [SIGNOR; PMID 34199813]
UBA52+UBE2Z complex activates TRIP12 [SIGNOR; PMID 34199813]
UBB+UBE2A complex activates TRIP12 [SIGNOR; PMID 34199813]
UBB+UBE2B complex activates TRIP12 [SIGNOR; PMID 34199813]
UBB+UBE2C complex activates TRIP12 [SIGNOR; PMID 34199813]
UBB+UBE2D1 complex activates TRIP12 [SIGNOR; PMID 34199813]
UBB+UBE2D2 complex activates TRIP12 [SIGNOR; PMID 34199813]
UBB+UBE2D3 complex activates TRIP12 [SIGNOR; PMID 34199813]
UBB+UBE2D4 complex activates TRIP12 [SIGNOR; PMID 34199813]
UBB+UBE2E1 complex activates TRIP12 [SIGNOR; PMID 34199813]
UBB+UBE2E2 complex activates TRIP12 [SIGNOR; PMID 34199813]
UBB+UBE2E3 complex activates TRIP12 [SIGNOR; PMID 34199813]
UBB+UBE2G1 complex activates TRIP12 [SIGNOR; PMID 34199813]
UBB+UBE2G2 complex activates TRIP12 [SIGNOR; PMID 34199813]
UBB+UBE2H complex activates TRIP12 [SIGNOR; PMID 34199813]
UBB+UBE2I complex activates TRIP12 [SIGNOR; PMID 34199813]
UBB+UBE2J1 complex activates TRIP12 [SIGNOR; PMID 34199813]
UBB+UBE2J2 complex activates TRIP12 [SIGNOR; PMID 34199813]
UBB+UBE2K complex activates TRIP12 [SIGNOR; PMID 34199813]
UBB+UBE2L3 complex activates TRIP12 [SIGNOR; PMID 34199813]
UBB+UBE2L5 complex activates TRIP12 [SIGNOR; PMID 34199813]
UBB+UBE2L6 complex activates TRIP12 [SIGNOR; PMID 34199813]
UBB+UBE2M complex activates TRIP12 [SIGNOR; PMID 34199813]
UBB+UBE2N complex activates TRIP12 [SIGNOR; PMID 34199813]
UBB+UBE2NL complex activates TRIP12 [SIGNOR; PMID 34199813]
UBB+UBE2Q1 complex activates TRIP12 [SIGNOR; PMID 34199813]
UBB+UBE2Q2 complex activates TRIP12 [SIGNOR; PMID 34199813]
UBB+UBE2R2 complex activates TRIP12 [SIGNOR; PMID 34199813]
UBB+UBE2S complex activates TRIP12 [SIGNOR; PMID 34199813]
UBB+UBE2T complex activates TRIP12 [SIGNOR; PMID 34199813]
UBB+UBE2U complex activates TRIP12 [SIGNOR; PMID 34199813]
UBB+UBE2V1 complex activates TRIP12 [SIGNOR; PMID 34199813]
UBB+UBE2V2 complex activates TRIP12 [SIGNOR; PMID 34199813]
UBB+UBE2W complex activates TRIP12 [SIGNOR; PMID 34199813]
UBB+UBE2Z complex activates TRIP12 [SIGNOR; PMID 34199813]
UBC+UBE2A complex activates TRIP12 [SIGNOR; PMID 34199813]
UBC+UBE2B complex activates TRIP12 [SIGNOR; PMID 34199813]
UBC+UBE2C complex activates TRIP12 [SIGNOR; PMID 34199813]
UBC+UBE2D1 complex activates TRIP12 [SIGNOR; PMID 34199813]
UBC+UBE2D2 complex activates TRIP12 [SIGNOR; PMID 34199813]
UBC+UBE2D3 complex activates TRIP12 [SIGNOR; PMID 34199813]
UBC+UBE2D4 complex activates TRIP12 [SIGNOR; PMID 34199813]
UBC+UBE2E1 complex activates TRIP12 [SIGNOR; PMID 34199813]
UBC+UBE2E2 complex activates TRIP12 [SIGNOR; PMID 34199813]
UBC+UBE2E3 complex activates TRIP12 [SIGNOR; PMID 34199813]
UBC+UBE2G1 complex activates TRIP12 [SIGNOR; PMID 34199813]
UBC+UBE2G2 complex activates TRIP12 [SIGNOR; PMID 34199813]
UBC+UBE2H complex activates TRIP12 [SIGNOR; PMID 34199813]
UBC+UBE2I complex activates TRIP12 [SIGNOR; PMID 34199813]
UBC+UBE2J1 complex activates TRIP12 [SIGNOR; PMID 34199813]
UBC+UBE2J2 complex activates TRIP12 [SIGNOR; PMID 34199813]
UBC+UBE2K complex activates TRIP12 [SIGNOR; PMID 34199813]
UBC+UBE2L3 complex activates TRIP12 [SIGNOR; PMID 34199813]
UBC+UBE2L5 complex activates TRIP12 [SIGNOR; PMID 34199813]
UBC+UBE2L6 complex activates TRIP12 [SIGNOR; PMID 34199813]
UBC+UBE2M complex activates TRIP12 [SIGNOR; PMID 34199813]
UBC+UBE2N complex activates TRIP12 [SIGNOR; PMID 34199813]
UBC+UBE2NL complex activates TRIP12 [SIGNOR; PMID 34199813]
UBC+UBE2Q1 complex activates TRIP12 [SIGNOR; PMID 34199813]
UBC+UBE2Q2 complex activates TRIP12 [SIGNOR; PMID 34199813]
UBC+UBE2R2 complex activates TRIP12 [SIGNOR; PMID 34199813]
UBC+UBE2S complex activates TRIP12 [SIGNOR; PMID 34199813]
UBC+UBE2T complex activates TRIP12 [SIGNOR; PMID 34199813]
UBC+UBE2U complex activates TRIP12 [SIGNOR; PMID 34199813]
UBC+UBE2V1 complex activates TRIP12 [SIGNOR; PMID 34199813]
UBC+UBE2V2 complex activates TRIP12 [SIGNOR; PMID 34199813]
UBC+UBE2W complex activates TRIP12 [SIGNOR; PMID 34199813]
UBC+UBE2Z complex activates TRIP12 [SIGNOR; PMID 34199813]
Signalling regulators without a cited paper, each acts on TRIP12: CHEK1 [PhosphoSite, iPTMnet]; TBK1 [PhosphoSite]
Signalling regulators without a cited paper, each inhibits TRIP12: SNCA [Wang]
AR (Androgen receptor) regulates transcription of TRIP12 [HTRIdb; PMID 20610535]
FOXP3 (Forkhead box protein P3) regulates transcription of TRIP12 [HTRIdb; PMID 20554955]
Transcription factors without a cited paper, each regulates transcription of TRIP12: E2F1 [HOCOMOCO, RegNetwork, TRED, DoRothEA confidence C]
Phosphorylation at Ser312 by TBK1 [PhosphoSite]; DAPK3 [PhosphoSite]
Phosphorylation at Ser1078 by CHEK1 [PhosphoSite]
Binding partners, no direction known: ATF7IP [HPRD, SPIKE; PMID 15231748]; CARNS1 [HPRD, SPIKE; PMID 12421765]; CELSR3 [HPRD, SPIKE; PMID 12421765, 17145710]; CLSTN1 [HPRD, SPIKE; PMID 12421765, 17145710]; MYC [DIP, HINT, IntAct; PMID 20208519, 36639831]; SMAD9 [HPRD, SPIKE; PMID 15231748]

Intercellular roles and location: intracellular, transmembrane